Pathway figure: Transcriptional regulation of T cell metabolism
Paper: Transcriptional regulation of T cell metabolism. Kenneth P. Hough, et al. Mol Immunol. ;68(2 0 0):520-526. PMC4679508, F2

Caption: Representation of the possible connections between transcriptional programs, metabolism, epigenetics, and T cell differentiation states. The transcriptional programming of the expression of genes that encode components of metabolic pathways (yellow panel) will cause changes in cellular metabolism programs (blue panel). The changes in the levels of metabolites that serve as donors and co-factors for epigenetic-modifying complexes might then lead to differential epigenetic programming (green panel) that will determine the fate of the effector or memory T cell states (orange panel). The metabolic and epigenetic pathways displayed are an abstract representation of cellular metabolism and epigenetic modifications, respectively, and are not intended to visually represent a specific metabolic pathway or epigenetic program.
